Organism: Oceanobacillus iheyensis (strain DSM 14371 / CIP 107618 / JCM 11309 / KCTC 3954 / HTE831)

Sub-pathway: sn-glycerol 3-phosphate from glycerol
Step 1 of 1: Glycerol kinase, gene glpK (OB2475), UniProt Q8ENK7, EC 2.7.1.30
  glycerol + ATP = sn-glycerol 3-phosphate + ADP + H(+) [RHEA:21644]
  Regulation: Activated by phosphorylation and inhibited by fructose 1,6-bisphosphate (FBP).
  Evidence for the pathway: by sequence model

Pathway: glycerol degradation via glycerol kinase pathway (polyol metabolism) in Oceanobacillus iheyensis (strain DSM 14371 / CIP 107618 / JCM 11309 / KCTC 3954 / HTE831).
